Organism: Canis lupus familiaris
Source: CORUM 5.0

Subunits:
1. OCLN
2. YES1

Complex: OCLN-YES1 complex